Candidate Homo sapiens genes, from OCR of the figure and alias matching: ALDH1A1, ALDH2, TH, ALDH1A2, DDC, ALDH3A2, ALDH5A1, ALDH7A1, ALDH9A1, ALDH3B1, ALDH1A3, ALDH3A1

Caption: Convergence of metabolic pathway for acetaldehyde and dopamine.
Paper: Acetaldehyde and parkinsonism: role of CYP450 2E1. Francesca Vaglini, et al. Front Behav Neurosci. 2013;7:71. PMC3689266, F1
Pathway figure: Convergence of metabolic pathway for acetaldehyde and dopamine
